H60a (MGI:MGI:1306817)
GO-CAM causal activity model. Organism: Mus musculus.

Annotated activities:
- H60a acts causally upstream of or within positive regulation of immune response to tumor cell [PMID 12645935]
- H60a acts causally upstream of or within positive regulation of type II interferon production [PMID 12645935]
- H60a acts causally upstream of or within positive regulation of natural killer cell activation [PMID 18209064]
- H60a acts causally upstream of or within positive regulation of nitric oxide biosynthetic process [PMID 12645935]
- H60a acts causally upstream of or within positive regulation of macrophage activation [PMID 12645935]
- H60a acts causally upstream of or within susceptibility to natural killer cell mediated cytotoxicity [PMID 12645935]
- H60a acts causally upstream of or within obsolete cellular response to organic cyclic compound (occurs in T cell) [PMID 11567106]
- H60a has natural killer cell lectin-like receptor binding; input Klrk1 [PMID 18209064]
Other statements:
- H60a (located in external side of plasma membrane (part of T cell)) [PMID 12645935]
- H60a (located in membrane) [PMID 18209064]
- H60a (located in plasma membrane (part of T cell)) [PMID 12645935]